Relations of Homo sapiens HPRT1 in PathBank, through Pathway Commons
Pathway Commons derived these pairs by rule from the database's reactions. Any PMIDs belong to those reactions, and may not test the pair.

HPRT1 catalyses a step that follows the step catalysed by NAMPT; QPRT.